Relations between molecules in a Homo sapiens pathway from INOH.
The pairs below are inferred automatically from reactions and complexes. Any citations are for those, not for the pair itself. Where INOH names a whole class, such as kinases, every member is listed, tested or not.

Each of Pyruvic acid, (S)-Lactic acid is consumed under control of LDHA, LDHAL6B, LDHB, LDHC.
Pyruvic acid is used to produce (S)-Lactic acid.
(S)-Lactic acid is used to produce Pyruvic acid.
Each of LDHA, LDHAL6B, LDHB, LDHC controls production of (S)-Lactic acid, Pyruvic acid.

Genes (4): LDHA, LDHAL6B, LDHB, LDHC
Small molecules (2): (S)-Lactic acid; Pyruvic acid

Pathway: NAD+ + (S)-Lactic acid = NADH + Pyruvic acid ( Pyruvate metabolism )